One subsystem of iECS88_1305, a genome-scale metabolic model of Escherichia coli S88: 15 reactions and 10 genes.

1. Murein polymerizing transglycosylase
   2 Undecaprenyl-diphospho-N-acetylmuramoyl-(N-acetylglucosamine)-L-ala-D-glu-meso-2,6-diaminopimeloyl-D-ala-D-ala [cytosol] → 2 H+ [cytosol] + Two linked disacharide pentapeptide murein units (uncrosslinked, middle of chain) [periplasm] + 2 Undecaprenyl diphosphate [cytosol]
   Genes: (mrcA and mviN) or (mrcB and mviN) or (mviN and pbpC)

2. Murein L,D-carboxypeptidase (murein5p5p) (periplasm), EC 3.4.17.13
   H2O + Two linked disacharide pentapeptide murein units (uncrosslinked, middle of chain) → D-Alanyl-D-alanine + Two linked disacharide pentapeptide and tripeptide murein units (uncrosslinked, middle of chain)  (periplasm)

3. Murein D,D-carboxypeptidase (murein5p3p) (periplasm), EC 3.4.16.4
   H2O + Two linked disacharide pentapeptide and tripeptide murein units (uncrosslinked, middle of chain) → D-Alanine + Two linked disacharide tetrapeptide and tripeptide murein units (uncrosslinked, middle of chain)  (periplasm)
   Genes: dacA or dacB or dacC or dacD

4. Murein L,D-carboxypeptidase (murein4p3p) (periplasm), EC 3.4.17.13
   H2O + Two linked disacharide tetrapeptide and tripeptide murein units (uncrosslinked, middle of chain) → D-Alanine + Two linked disacharide tripeptide murein units (uncrosslinked, middle of chain)  (periplasm)

5. Murein polymerizing transglycosylase 2 (three linked units)
   Two linked disacharide pentapeptide murein units (uncrosslinked, middle of chain) [periplasm] + Undecaprenyl-diphospho-N-acetylmuramoyl-(N-acetylglucosamine)-L-ala-D-glu-meso-2,6-diaminopimeloyl-D-ala-D-ala [cytosol] → H+ [cytosol] + Three linked disacharide pentapeptide murein units (uncrosslinked, middle of chain) [periplasm] + Undecaprenyl diphosphate [cytosol]
   Genes: (mrcA and mviN) or (mrcB and mviN) or (mviN and pbpC)

6. Murein crosslinking transpeptidase 1A:(A2pm->D-ala) (periplasm)
   Three linked disacharide pentapeptide murein units (uncrosslinked, middle of chain) → 2 D-Alanine + Three disacharide linked murein units (pentapeptide crosslinked tetrapeptide (A2pm->D-ala) tetrapeptide corsslinked tetrapeptide (A2pm->D-ala)) (middle of chain)  (periplasm)
   Genes: ftsI or mrdA or mrcA or mrcB

7. Murein D,D-carboxypeptidase (murein5px4px4p) (periplasm), EC 3.4.16.4
   H2O + Three disacharide linked murein units (pentapeptide crosslinked tetrapeptide (A2pm->D-ala) tetrapeptide corsslinked tetrapeptide (A2pm->D-ala)) (middle of chain) → D-Alanine + Three disacharide linked murein units (tetrapeptide crosslinked tetrapeptide (A2pm->D-ala) & tetrapeptide corsslinked tetrapeptide (A2pm->D-ala)) (middle of chain)  (periplasm)
   Genes: dacA or dacB or dacC or dacD

8. Murein crosslinking transpeptidase 1A:(A2pm->D-ala) (periplasm)
   Two linked disacharide pentapeptide murein units (uncrosslinked, middle of chain) → D-Alanine + Two disacharide linked murein units, pentapeptide crosslinked tetrapeptide (A2pm->D-ala) (middle of chain)  (periplasm)
   Genes: ftsI or mrdA or mrcB or mrcA

9. Murein L,D-carboxypeptidase (murein5px4p) (periplasm), EC 3.4.17.13
   H2O + Two disacharide linked murein units, pentapeptide crosslinked tetrapeptide (A2pm->D-ala) (middle of chain) → D-Alanyl-D-alanine + Two disacharide linked murein units, tripeptide crosslinked tetrapeptide (A2pm->D-ala) (middle of chain)  (periplasm)

10. Murein D,D-carboxypeptidase (murein5px4p) (periplasm), EC 3.4.16.4
   H2O + Two disacharide linked murein units, pentapeptide crosslinked tetrapeptide (A2pm->D-ala) (middle of chain) → D-Alanine + Two disacharide linked murein units, tetrapeptide corsslinked tetrapeptide (A2pm->D-ala) (middle of chain)  (periplasm)
   Genes: dacA or dacB or dacC or dacD

11. Murein crosslinking transpeptidase 1B:(A2pm->A2pm) (periplasm)
   Two linked disacharide pentapeptide murein units (uncrosslinked, middle of chain) → D-Alanyl-D-alanine + Two disacharide linked murein units, pentapeptide corsslinked tripeptide (A2pm->A2pm) (middle of chain)  (periplasm)
   Genes: mrcB or mrcA

12. Murein L,D-carboxypeptidase (murein5px3p) (periplasm), EC 3.4.17.13
   H2O + Two disacharide linked murein units, pentapeptide corsslinked tripeptide (A2pm->A2pm) (middle of chain) → D-Alanyl-D-alanine + Two disacharide linked murein units, tripeptide crosslinked tripeptide (A2pm->A2pm) (middle of chain)  (periplasm)

13. Murein D,D-carboxypeptidase (murein5p5p) (periplasm), EC 3.4.16.4
   H2O + Two linked disacharide pentapeptide murein units (uncrosslinked, middle of chain) → D-Alanine + Two linked disacharide pentapeptide and tetrapeptide murein units (uncrosslinked, middle of chain)  (periplasm)
   Genes: dacA or dacB or dacC or dacD

14. Murein D,D-carboxypeptidase (murein5p4p) (periplasm), EC 3.4.16.4
   H2O + Two linked disacharide pentapeptide and tetrapeptide murein units (uncrosslinked, middle of chain) → D-Alanine + Two linked disacharide tetrapeptide murein units (uncrosslinked, middle of chain)  (periplasm)
   Genes: dacA or dacB or dacC or dacD

15. Murein L,D-carboxypeptidase (murein4p4p) (periplasm), EC 3.4.17.13
   H2O + Two linked disacharide tetrapeptide murein units (uncrosslinked, middle of chain) → D-Alanine + Two linked disacharide tetrapeptide and tripeptide murein units (uncrosslinked, middle of chain)  (periplasm)

Genes: mrcA, mviN, mrcB, pbpC, ftsI, mrdA, dacA, dacB, dacC, dacD

Subsystem: Murein Biosynthesis